Pathway figure: Classical RAAS pathway and the protective ACE2/angiotensin-1−7/Mas axis
Paper: Dual Inhibition of the Renin–Angiotensin–Aldosterone System and Sodium–Glucose Cotransporter-2: Mechanistic and Clinical Evidence for Cardiorenal Protection. Reem F. M. Aazar, et al. Biomedicines. 2026 Jan;14(1). PMC12839362, F1

Caption: The classical RAAS pathway and the protective ACE2/angiotensin-1−7/Mas axis. (Blue: classical pathway; red: protective axis)
